Diazepam
Equus caballus, Comparative Toxicogenomics Database, MeSH D003975

Effects on cell and tissue processes:
- Diazepam results in decreased oxidative demethylation, in Microsomes, Liver (PMID 29614330)
- [Diazepam results in decreased oxidative demethylation] which results in decreased methylation of Ketamine, in Microsomes, Liver (PMID 29614330)
- Diazepam results in decreased xenobiotic metabolic process, in Microsomes, Liver (PMID 29614330)
- [Diazepam results in decreased xenobiotic metabolic process] which results in decreased chemical synthesis of norketamine, in Microsomes, Liver (PMID 29614330)
- [Diazepam results in decreased xenobiotic metabolic process] which results in decreased metabolism of Ketamine, in Microsomes, Liver (PMID 29614330)
